MNXR203353: reaction in the MetaNetX namespace

Reaction: 2 5'-deoxyadenosine (MNXM1103313) + AH2 (MNXM1105763) + 2 4'-phospho-dehydrooxetanocin (MNXM1411881) = 2 5'-deoxyadenosin-5'-yl radical (MNXM1106801) + A (MNXM35) + 2 dAMP (MNXM432)
Not balanced or not checked.
Compounds:
- 5'-deoxyadenosine (MNXM1103313; chebi:17319), C10H13N5O3, charge 0, SMILES C[C@H]1O[C@@H](N2C=NC3=C2N=CN=C3N)[C@H](O)[C@@H]1O
- AH2 (MNXM1105763; chebi:17499), H4*, charge 0, SMILES [H][*]([H])([H])[H]
- 4'-phospho-dehydrooxetanocin (MNXM1411881; chebi:231877), C10H10N5O6P, charge -2, SMILES NC1=NC=NC2=C1N=CN2[C@@H]1O[C@H](COP(=O)([O-])[O-])[C@H]1C=O
- 5'-deoxyadenosin-5'-yl radical (MNXM1106801; chebi:231878), C10H12N5O3, charge 0, SMILES [CH2][C@H]1O[C@@H](N2C=NC3=C(N)N=CN=C32)[C@H](O)[C@@H]1O
- A (MNXM35; chebi:13193), H4*, charge 0, SMILES [H][*]([H])([H])[H]
- dAMP (MNXM432; chebi:58245), C10H12N5O6P, charge -2, SMILES NC1=NC=NC2=C1N=CN2[C@H]1C[C@H](O)[C@@H](COP(=O)([O-])[O-])O1

The same reaction in each source database:
- Rhea 81415: 2 5'-deoxyadenosin-5'-yl radical + 2 dAMP + A = 2 4'-phospho-dehydrooxetanocin + 2 5'-deoxyadenosine + AH2
